Reaction: (S)-malate + ubiquinone-8 = ubiquinol-8 + oxaloacetate
Mass and charge balanced.
Compounds:
- (S)-malate (MNXM1107192; chebi:15589), C4H4O5, charge -2, SMILES O=C([O-])C[C@H](O)C(=O)[O-]
- ubiquinone-8 (MNXM1368798; chebi:61683), C49H74O4, charge 0, SMILES COC1=C(OC)C(=O)C(C/C=C(\C)CC/C=C(\C)CC/C=C(\C)CC/C=C(\C)CC/C=C(\C)CC/C=C(\C)CC/C=C(\C)CCC=C(C)C)=C(C)C1=O
- ubiquinol-8 (MNXM191; chebi:61682), C49H76O4, charge 0, SMILES COC1=C(O)C(C)=C(C/C=C(\C)CC/C=C(\C)CC/C=C(\C)CC/C=C(\C)CC/C=C(\C)CC/C=C(\C)CC/C=C(\C)CCC=C(C)C)C(O)=C1OC
- oxaloacetate (MNXM46; chebi:16452), C4H2O5, charge -2, SMILES O=C([O-])CC(=O)C(=O)[O-]

The same reaction in each source database:
- BiGG: Oxaloacetate + Ubiquinol-8 = L-Malate + Ubiquinone-8
- Rhea: ubiquinone-8 + (S)-malate = ubiquinol-8 + oxaloacetate
- ModelSEED: L-Malate + Ubiquinone-8 = Oxaloacetate + Ubiquinol-8
- ModelSEED: L-Malate + Ubiquinone-8 = Oxaloacetate + ubiquinol(8)
- VMH: L-malate + Ubiquinone-8 => Oxaloacetate + Ubiquinol-8

Names: Malate dehydrogenase (ubiquinone 8 as acceptor); Malate dehydrogenase(ubiquinone 8 as acceptor); FAD-dependent malate dehydrogenase; (S)-malate:(acceptor) oxidoreductase; (S)-malate:quinone oxidoreductase; FAD-dependent malate-vitamin K reductase; L-malate-quinone oxidoreductase; MALATE-DEHYDROGENASE-ACCEPTOR-RXN.c.metaexp.CPD-9956_UBIQUINONE-8; MQO; malate dehydrogenase (acceptor); malate dehydrogenase (quinone); malate quinone oxidoreductase; malate-vitamin K reductase; malate:quinone oxidoreductase; malate:quinone reductase; MALATE-DEHYDROGENASE-ACCEPTOR-RXN.e.metaexp.CPD-9956_UBIQUINONE-8; MALATE-DEHYDROGENASE-ACCEPTOR-RXN.c.plantexp.UBIQUINOL-8_UBIQUINONE-8
EC numbers: 1.1.5.4 (malate dehydrogenase (quinone)); 1.1.99.16 (Transferred entry: 1.1.5.4)
Source identifiers: BiGG MDH2, BiGG MDH6, Rhea 29083, ModelSEED rxn08900, ModelSEED rxn36767, ModelSEED rxn37603, VMH MDH2
MetaNetX MNXR101440
